Cancer cell dormancy
The Role of Circulating Tumor Cells in the Metastatic Cascade: Biology, Technical Challenges, and Clinical Relevance. Hassan Dianat-Moghadam, et al. Cancers (Basel). 2020 Apr;12(4):867. PMC7225923, Figure 2

Cancer cell dormancy. Low shear stress and size limitation at vascular branches promote CTC extravasation. Disseminated tumor cells (DTC) dormancy is supported through different mechanisms: (a) Growth arrest-specific protein 6 (GAS6) activates AXL-associated dormancy signaling. Transforming growth factor-β2 (TGFβ2) and BMP7 signaling mediate the production of cell cycle inhibitors by dormant cells. (b) Regulatory T (Treg) cells-derived adenosine and tumor necrosis factor receptor 1 (TNFR1) signaling protect tumor cells against oxidative stress and induce dormancy signals, respectively. (c) The ECM integrin αvβ3 binds to urokinase plasminogen activator (uPA), and suppresses the dormancy effect of Extracellular signal-Regulated Kinase (ERK) signaling. (d) Stressful conditions result in PI3K-AKT survival pathway inhibition. (e) The GTPase RHEB-mTOR pathway suppresses apoptosis in DTCs. Endothelial cells produce thrombospondin 2 (TSP2) that maintains DTCs in a dormant state; however, TGFβ1 and periostin (POSTN) promote DTC proliferation.

Automatic matches of the figure's words to Homo sapiens gene names (unchecked): BMP7, GAS6, TNF, VTN, POSTN, VEGFA, MTOR
